A lipid-related gene of Rattus norvegicus (LIPID MAPS Proteome Database).

EC Number: 3.2.1.31
Summary: catalyzes the conversion of a beta-D-glucuronoside and H2O to an alcohol and D-glucuronate [RGD, Feb 2006]
Catalytic Activity: A beta-D-glucuronoside + H(2)O = D-glucuronate + an alcohol.
Enzyme Regulation: Inhibited by L-aspartic acid
Function: Plays an important role in the degradation of dermatan and keratan sulfates.
Ptm: Undergoes a post-transcriptional proteolytic cleavage near its C-terminal end, which reduces its size by approximately 3 kDa. The site of this cleavage has as yet not been determined.
Similarity: Belongs to the glycosyl hydrolase 2 family
Subcellular Location: Lysosome.
Subunit: Homotetramer.
KEGG pathways: Ascorbate biosynthesis, animals, glucose-1P => ascorbate; Chondroitin sulfate degradation; Dermatan sulfate degradation; Drug metabolism - other enzymes; Glucuronate pathway (uronate pathway); Glycosaminoglycan degradation; Lysosome; Metabolic pathways; Pentose and glucuronate interconversions; Porphyrin and chlorophyll metabolism; Starch and sucrose metabolism
Reactome pathways: Disease; Glycogen storage diseases; Glycosaminoglycan metabolism; HS-GAG degradation; Heparan sulfate/heparin (HS-GAG) metabolism; Hyaluronan metabolism; Hyaluronan uptake and degradation; MPS I - Hurler syndrome; MPS II - Hunter syndrome; MPS IIIA - Sanfilippo syndrome A; MPS IIIB - Sanfilippo syndrome B; MPS IIIC - Sanfilippo syndrome C; MPS IIID - Sanfilippo syndrome D; MPS IV - Morquio syndrome A; MPS IV - Morquio syndrome B; MPS IX - Natowicz syndrome; MPS VI - Maroteaux-Lamy syndrome; MPS VII - Sly syndrome; Metabolism; Metabolism of carbohydrates; Mucopolysaccharidoses; Myoclonic epilepsy of Lafora
GO function: beta-glucuronidase activity (IDA); carbohydrate binding (IDA)
GO process: carbohydrate metabolic process (IEA)
GO component: lysosome (IDA)
Domains: Galactose-binding domain-like; Glycoside hydrolase superfamily; Glycoside hydrolase, catalytic domain; Glycoside hydrolase, family 2; Glycoside hydrolase, family 2, TIM barrel; Glycoside hydrolase, family 2, active site; Glycoside hydrolase, family 2, conserved site; Glycoside hydrolase, family 2, immunoglobulin-like beta-sandwich; Glycoside hydrolase, family 2/20, immunoglobulin-like beta-sandwich domain; Glycosyl hydrolases family 2, sugar binding domain

This is Gusb, glucuronidase, beta (Rattus norvegicus).